Meperidine
KEGG compound C07128
Also called: Pethidine

[Properties]
Formula: C15H21NO2
Exact mass: 247.1572
Mol weight: 247.33

[Comment]
Same as: D08343

[Cross-references]
CAS: 57-42-1
PubChem: 9338
ChEBI: 6754
J-GLOBAL: J4.578K
